Curated chemical-gene interactions, Comparative Toxicogenomics Database (part 1 of 5)
Organism: Boreogadus saida

The compound results in decreased expression of mRNA:
- ABCC5, ABCC6, ABCG8, ABHD15, ABO, ACER3, ACOT11, ADGRV1, ADHFE1, ADRA1D, ADRA2B, AHSA1, ALDH16A1, ALDH3A1, ALPL, ANGPTL2, ANKRD16, ANKRD33B, ANKS4B, ANKS6, ANPEP, ANXA3, AOPEP, APOA4, APOB, APOE, APOLD1, AQP10, ARHGEF3, ARHGEF9, ARSG, ARSK, ASB13, ASB9, ASMTL, ATP13A2, ATP13A3, ATP5IF1, ATP7B, ATP8B2, B4GALNT4, BAG3, BAIAP2L1, BBX, BCAR3, BCO2, BIN2, BNIP3, C1QTNF4, C3, CA5A, CAMKK2, CAMSAP1, CAPN1, CARD19, CASQ1, CCDC120, CCDC152, CCDC18, CCDC39, CCSAP, CDH23, CDKL5, CEP57L1, CEP68, CERS2, CFAP410, CLIC5, CLIP1, CLUH, COL5A1, COLGALT1, COMT, COQ8A, CORO2A, CPLANE1, CPN2, CROT, CRP, CYP24A1, CYP3A4, CYP46A1, CYP4V2, CYP4Z1, CYTH1, DCAF6, DDR1, DENND3, DEXI, DGAT1, DLG2, DLL1, DNAJB1, DORIP1, DPY19L2, DPYD, DRC7, DTNA, DUSP26, DUSP28, DYNC2I2, EEF2K, EEIG1, EIF4EBP3, ELMO3, EML5, EMP3, ENO3, ERBB3, ERC1, ERCC1, ERI2, EXOC3L4, EZR, FAIM2, FAM111B, FAM151B, FAM160A1, FAM171A2, FAM174B, FAM234B, FAM83E, FAM89B, FEZ2, FKBP10, FLVCR2, FOXRED2, FYN, GABRR2, GCGR, GDA, GGA2, GGT5, GLRX, GLS2, GLYAT, GPAT3, GPD1, GPX2, GRAMD2A, GRB7, GRM3, GRTP1, GSR, GUCY2C, GYS1, HAGH, HEXD, HOMER3, HPS4 (PMID 34015484)
- HSD11B1L, HSD11B2, HSP90AA1, HSPA6, IFT56, IGFBP1, IL12RB2, IL17RD, IL20RA, IQCE, ITGA5, JAM3, JMY, KCNAB1, KCNMA1, KLHL17, KRT33B, KRT76, KSR1, LAMA3, LAYN, LCA5, LCAT, LDLR, LDLRAP1, LGALS3BP, LLGL1, LMCD1, LONP2, LPL, LRRC24, LRRK1, LSM11, LTBP3, MAP1A, MAP3K6, MARVELD3, MAT1A, MCTP2, ME1, MFN1, MIS12, MKNK2, MLF1, MLXIPL, MOB3C, MOCOS, MPI, MPPED2, MRAS, MRC1, MSRB2, MTUS1, MYL7, MYO10, MYO9A, MYOC, MYRFL, NAGPA, NAT1, NCS1, NENF, NFAT5, NFIX, NIPAL4, NIT1, NKIRAS1, NPAS2, NT5DC4, NXNL2, NXPE3, OAZ2, OGN, OIT3, ORMDL1, OXT, P2RY11, PACS2, PAFAH1B2, PAH, PALM, PAPLN, PAPSS2, PARD3, PDCD4, PDE7A, PDE9A, PDK4, PELI3, PFKFB4, PHKA2, PLA2G6, PLTP, PNPLA3, PNPLA7, POLK, POU6F1, PPM1K, PPM1L, PPOX, PPP1R3D, PPP4R2, PPP6R2, PRAF2, PRC1, PRKAG2, PRKCD, PRKCE, PRXL2A, PTPN7, QSOX1, RAB15, RAB19, RAB39B, RAD9A, RALGPS1, RAP1GAP, RARRES3, RASL11A, RASSF5, RBP5, RDH8, RGS13, RHBDF1, RHOBTB3, RIMS1, RIMS2, RNA5SP84, RNF217, RRAS, RRM2B, SAMD13, SANBR, SAR1A, SCARB1, SCUBE2, SDR16C5, SEMA4G, SERAC1, SERPINI1, SGK2, SIRT5, SLC12A5, SLC13A4, SLC13A5, SLC22A17, SLC25A1, SLC25A22, SLC27A6, SLC28A3 (PMID 34015484)
- SLC2A5, SLC35E3, SLC35G1, SLC37A4, SLC40A1, SLC44A2, SLC44A5, SLC4A7, SLC51A, SLC6A19, SLC9A1, SLC9B1, SMAP2, SMARCD3, SNX29, SNX8, SOAT2, SOWAHB, SP6, SPAG1, SPATA13, SPEG, SPOCK2, SRC, SRSF11, SSTR2, SSX2IP, ST3GAL3, ST5, STON1-GTF2A1L, SUSD2, SYPL1, TACC1, TAT, TDO2, TDRKH, THBS1, THTPA, TKTL2, TLCD4, TLN2, TM4SF4, TMEM179B, TMEM222, TMEM243, TMEM51, TMEM88, TNFAIP6, TNFRSF19, TOM1L2, TP53BP1, TP53I11, TP53INP1, TPPP, TPPP3, TRAK2, TRIM45, TRPC4, TRPM6, TSKU, TTBK1, UGP2, UGT1A8, ULK1, VDAC3, VPS9D1, WDR54, WNK2, WNT5B, WWOX, YPEL3, ZC3H12A, ZDHHC12, ZFAND4, ZNF516, ZNRF3, ZRANB1 (PMID 34015484)

The compound results in increased expression of mRNA:
- AASS, AATF, ABCA7, ABCB9, ABHD3, ABT1, ACLY, ADAT1, ADCYAP1, AFAP1L2, AFG2A, ALOXE3, ANKRD24, APBB2, APOD, ASB3, ATAD3C, ATF5, BAIAP2L2, BCL6, BHLHE41, BMS1, BRD2, BRF2, BYSL, C12ORF56, C1D, C2CD4B, CAAP1, CABLES2, CABP1, CAD, CCNJL, CD9, CDH15, CDR2, CEP295, CH25H, CHCHD10, CHKB-CPT1B, CHST1, CIITA, CLDN10, CLSTN2, CMPK2, CNR1, CNTN5, COL28A1, COL4A4, CPT1B, CREBBP, CSMD2, CSRP1, CUBN, CYP1A1, CYP26A1, CYP51A1, DACH1, DDB2, DDIT3, DDX11, DDX27, DDX31, DDX54, DDX56, DHCR24, DHX33, DHX37, DKC1, DNHD1, DNMT3B, DOCK5, DTWD1, DUSP14, ECD, ECE2, EEF1E1-BLOC1S5, EEIG2, EGFR, EGR4, ENDOU, EPC2, EPRS1, ERCC2, ERN2, ESR1, EXOSC8, EXT1, FADS3, FAM13C, FAM46B, FAM46D, FAM98B, FASN, FBF1, FBL, FGFR4, FN1, FOXRED1, FRY, FST, FTSJ1, FTSJ3, GAB4, GADD45G, GALNT14, GALNT2, GAR1, GDPGP1, GEMIN6, GLS, GNL3, GPR156, GPR78, GRIP2, GTF2E1, H2AC21, H2BC1, H3C14, HEATR1, HEMK2, HEXIM1, HMCN1, HOOK3, HS3ST3B1, HS3ST6, HSD17B7, HSPA14, HSPB7, HSPG2, HTR2C, HTRA3, HYKK, ID1, ID2, IDI1, IFFO1, IKBKAP, IKZF4, IL1RAPL1, IMMP2L, IQGAP1, IQSEC3, ISG15, ITGB8, JMJD7, KAZN, KCNK15, KCNN4, KIF26B (PMID 34015484)
- KLF2, KLF9, KMT5A, LAP3, LINS1, LMX1A, LSS, MAK16, MAN2A2, MBOAT2, MDN1, METTL18, METTL25, MEX3A, MMD2, MPDU1, MPHOSPH10, MSH2, MSI1, MSMO1, MTRF1L, MVD, MVK, MYBBP1A, MYBPC3, MYNN, NANOS3, NAT10, NAT14, NCL, NEGR1, NFIL3, NHP2, NIP7, NLE1, NMRK2, NOC3L, NOC4L, NOL10, NOL6, NOL7, NOL8, NOLC1, NOP10, NOP14, NOP2, NOP58, NOP9, NPM1, NPM3, NPPC, NRAP, NSDHL, NSUN4, NSUN6, NUFIP1, OBSCN, OSGIN2, OTOF, PAQR6, PCSK1, PDCD11, PDE1C, PFKFB2, PISD, PITRM1, PKP1, PMS1, POLR1A, POLR1B, POLR1C, POLR1E, POLR1H, POLR2A, POLR3A, POLR3C, POLR3K, POP1, PPAN-P2RY11, PPP2R2C, PPRC1, PREPL, PRSS35, PTDSS2, PUM3, QTGAL, RAB21, RAMP1, RBM19, RBM42, RETREG1, REXO4, RIOK1, RPF1, RPGRIP1, RPL5, RPS6KB1, RRM1, RRP1, RRP12, RRP15, RRP9, RSAD2, RTN1, SATB2, SC5D, SCD, SDAD1, SDK2, SEMA3G, SEMA6A, SEZ6L, SHC2, SHQ1, SLC16A6, SLC16A9, SLC2A3, SLC2A4, SLC6A18, SMAD7, SNAPC4, SNORA70, SNRPD3, SNU13, SOBP, SOX4, SPOUT1, SRA1, SRR, ST3GAL2, STAP2, STOX2, SULT1C3, TANK, TARBP1, TBL3, TBX2, THG1L, THUMPD3, TIMMDC1, TMEM120B, TMEM132C, TMEM165, TNF, TNNI3K, TOE1, TPST1, TRDMT1, TRMO, TRMT10A (PMID 34015484)
- TRMT6, TRMT61A, TSEN2, TSPAN18, TSR1, TSR2, TTBK2, TTC27, TTF1, UMPS, URB1, USH2A, USP33, UTP14C, UTP18, UTP20, UTP4, VARS1, VCAN, VDR, VGF, VGLL4, VPS13C, VTG1, WDR3, WDR36, WDR43, WDR46, WDR47, WDR74, XYLT1, ZBTB14, ZBTB48, ZC3H7B, ZNF503, ZNFX1, ZNRF1, ZP3, ZP4 (PMID 34015484)

The compound affects the expression of mRNA:
- CHRM5, FILIP1 (PMID 34015484)

Interactions in context:
- [Benzo(a)pyrene co-treated with the compound] results in increased expression of AASS mRNA (PMID 34015484)
- [Benzo(a)pyrene co-treated with the compound] results in increased expression of ABCA4 mRNA (PMID 34015484)
- [Benzo(a)pyrene co-treated with the compound] results in increased expression of ABCB4 mRNA (PMID 34015484)
- [Benzo(a)pyrene co-treated with the compound] results in decreased expression of ABCC5 mRNA (PMID 34015484)
- [Benzo(a)pyrene co-treated with the compound] results in decreased expression of ABCC6 mRNA (PMID 34015484)
- [Benzo(a)pyrene co-treated with the compound] results in increased expression of ABCD2 mRNA (PMID 34015484)
- [Benzo(a)pyrene co-treated with the compound] results in decreased expression of ABHD15 mRNA (PMID 34015484)
- [Benzo(a)pyrene co-treated with the compound] results in decreased expression of ABHD17B mRNA (PMID 34015484)
- [Benzo(a)pyrene co-treated with the compound] results in increased expression of ABHD3 mRNA (PMID 34015484)
- [Benzo(a)pyrene co-treated with the compound] results in increased expression of ABLIM1 mRNA (PMID 34015484)
- [Benzo(a)pyrene co-treated with the compound] results in decreased expression of ABO mRNA (PMID 34015484)
- [Benzo(a)pyrene co-treated with the compound] results in decreased expression of ABTB1 mRNA (PMID 34015484)
- [Benzo(a)pyrene co-treated with the compound] results in decreased expression of ACER3 mRNA (PMID 34015484)
- [Benzo(a)pyrene co-treated with the compound] results in decreased expression of ACKR3 mRNA (PMID 34015484)
- [Benzo(a)pyrene co-treated with the compound] results in decreased expression of ACSL1 mRNA (PMID 34015484)
- [Benzo(a)pyrene co-treated with the compound] results in increased expression of ACSM3 mRNA (PMID 34015484)
- [Benzo(a)pyrene co-treated with the compound] results in decreased expression of ACTC1 mRNA (PMID 34015484)
- [Benzo(a)pyrene co-treated with the compound] results in increased expression of ACTN3 mRNA (PMID 34015484)
- [Benzo(a)pyrene co-treated with the compound] results in decreased expression of ACVR2B mRNA (PMID 34015484)
- [Benzo(a)pyrene co-treated with the compound] results in increased expression of ADAM28 mRNA (PMID 34015484)
- [Benzo(a)pyrene co-treated with the compound] results in increased expression of ADAMTS16 mRNA (PMID 34015484)
- [Benzo(a)pyrene co-treated with the compound] results in increased expression of ADAMTS5 mRNA (PMID 34015484)
- [Benzo(a)pyrene co-treated with the compound] results in decreased expression of ADAMTS9 mRNA (PMID 34015484)
- [Benzo(a)pyrene co-treated with the compound] results in decreased expression of ADAMTSL4 mRNA (PMID 34015484)
- [Benzo(a)pyrene co-treated with the compound] results in increased expression of ADAT1 mRNA (PMID 34015484)
- [Benzo(a)pyrene co-treated with the compound] results in decreased expression of ADCY6 mRNA (PMID 34015484)
- [Benzo(a)pyrene co-treated with the compound] results in increased expression of ADCYAP1 mRNA (PMID 34015484)
- [Benzo(a)pyrene co-treated with the compound] results in decreased expression of ADGRE5 mRNA (PMID 34015484)
- [Benzo(a)pyrene co-treated with the compound] results in increased expression of ADM2 mRNA (PMID 34015484)
- [Benzo(a)pyrene co-treated with the compound] results in increased expression of ADPRM mRNA (PMID 34015484)
- [Benzo(a)pyrene co-treated with the compound] results in decreased expression of ADRA1D mRNA (PMID 34015484)
- [Benzo(a)pyrene co-treated with the compound] results in decreased expression of ADRA2B mRNA (PMID 34015484)
- [Benzo(a)pyrene co-treated with the compound] results in decreased expression of AFF2 mRNA (PMID 34015484)
- [Benzo(a)pyrene co-treated with the compound] results in decreased expression of AGAP2 mRNA (PMID 34015484)
- [Benzo(a)pyrene co-treated with the compound] results in decreased expression of AGFG1 mRNA (PMID 34015484)
- [Benzo(a)pyrene co-treated with the compound] results in decreased expression of AGPAT5 mRNA (PMID 34015484)
- [Benzo(a)pyrene co-treated with the compound] results in increased expression of AGR2 mRNA (PMID 34015484)
- [Benzo(a)pyrene co-treated with the compound] results in decreased expression of AGTR1 mRNA (PMID 34015484)
- [Benzo(a)pyrene co-treated with the compound] results in increased expression of AHRR mRNA (PMID 34015484)
- [Benzo(a)pyrene co-treated with the compound] results in increased expression of ALAS1 mRNA (PMID 34015484)
- [Benzo(a)pyrene co-treated with the compound] results in decreased expression of ALDH16A1 mRNA (PMID 34015484)
- [Benzo(a)pyrene co-treated with the compound] results in increased expression of ALDOC mRNA (PMID 34015484)
- [Benzo(a)pyrene co-treated with the compound] results in increased expression of ALPK3 mRNA (PMID 34015484)
- [Benzo(a)pyrene co-treated with the compound] results in decreased expression of AMPD2 mRNA (PMID 34015484)
- [Benzo(a)pyrene co-treated with the compound] results in increased expression of ANGPT1 mRNA (PMID 34015484)
- [Benzo(a)pyrene co-treated with the compound] results in decreased expression of ANGPTL2 mRNA (PMID 34015484)
- [Benzo(a)pyrene co-treated with the compound] results in decreased expression of ANGPTL3 mRNA (PMID 34015484)
- [Benzo(a)pyrene co-treated with the compound] results in decreased expression of ANK3 mRNA (PMID 34015484)
- [Benzo(a)pyrene co-treated with the compound] results in decreased expression of ANKDD1B mRNA (PMID 34015484)
- [Benzo(a)pyrene co-treated with the compound] results in decreased expression of ANKRD16 mRNA (PMID 34015484)
- [Benzo(a)pyrene co-treated with the compound] results in increased expression of ANKRD24 mRNA (PMID 34015484)
- [Benzo(a)pyrene co-treated with the compound] results in decreased expression of ANKRD33B mRNA (PMID 34015484)
- [Benzo(a)pyrene co-treated with the compound] results in decreased expression of ANKS6 mRNA (PMID 34015484)
- [Benzo(a)pyrene co-treated with the compound] results in decreased expression of ANO8 mRNA (PMID 34015484)
- [Benzo(a)pyrene co-treated with the compound] results in decreased expression of ANPEP mRNA (PMID 34015484)
- [Benzo(a)pyrene co-treated with the compound] results in decreased expression of ANXA3 mRNA (PMID 34015484)
- [Benzo(a)pyrene co-treated with the compound] results in increased expression of APBB2 mRNA (PMID 34015484)
- [Benzo(a)pyrene co-treated with the compound] affects the expression of APLNR mRNA (PMID 34015484)
- [Benzo(a)pyrene co-treated with the compound] results in decreased expression of APOA4 mRNA (PMID 34015484)
- [Benzo(a)pyrene co-treated with the compound] results in decreased expression of APOB mRNA (PMID 34015484)
- [Benzo(a)pyrene co-treated with the compound] results in decreased expression of APOE mRNA (PMID 34015484)
- [Benzo(a)pyrene co-treated with the compound] results in decreased expression of APOLD1 mRNA (PMID 34015484)
- [Benzo(a)pyrene co-treated with the compound] results in decreased expression of AQP10 mRNA (PMID 34015484)
- [Benzo(a)pyrene co-treated with the compound] results in decreased expression of ARFIP1 mRNA (PMID 34015484)
- [Benzo(a)pyrene co-treated with the compound] results in increased expression of ARG1 mRNA (PMID 34015484)
- [Benzo(a)pyrene co-treated with the compound] results in increased expression of ARHGAP19-SLIT1 mRNA (PMID 34015484)
- [Benzo(a)pyrene co-treated with the compound] results in increased expression of ARHGAP4 mRNA (PMID 34015484)
- [Benzo(a)pyrene co-treated with the compound] results in increased expression of ARHGEF18 mRNA (PMID 34015484)
- [Benzo(a)pyrene co-treated with the compound] results in decreased expression of ARHGEF25 mRNA (PMID 34015484)
- [Benzo(a)pyrene co-treated with the compound] results in increased expression of ARHGEF26 mRNA (PMID 34015484)
- [Benzo(a)pyrene co-treated with the compound] results in increased expression of ARID3A mRNA (PMID 34015484)
- [Benzo(a)pyrene co-treated with the compound] results in increased expression of ARPC5 mRNA (PMID 34015484)
- [Benzo(a)pyrene co-treated with the compound] results in increased expression of ARPP21 mRNA (PMID 34015484)
- [Benzo(a)pyrene co-treated with the compound] results in decreased expression of ARRB2 mRNA (PMID 34015484)
- [Benzo(a)pyrene co-treated with the compound] results in decreased expression of ARSG mRNA (PMID 34015484)
- [Benzo(a)pyrene co-treated with the compound] results in increased expression of ARSJ mRNA (PMID 34015484)
- [Benzo(a)pyrene co-treated with the compound] results in increased expression of ASAP2 mRNA (PMID 34015484)
- [Benzo(a)pyrene co-treated with the compound] results in decreased expression of ASB9 mRNA (PMID 34015484)
- [Benzo(a)pyrene co-treated with the compound] results in decreased expression of ASMTL mRNA (PMID 34015484)
- [Benzo(a)pyrene co-treated with the compound] results in decreased expression of ASTE1 mRNA (PMID 34015484)
- [Benzo(a)pyrene co-treated with the compound] results in increased expression of ATAD3C mRNA (PMID 34015484)
- [Benzo(a)pyrene co-treated with the compound] results in increased expression of ATF5 mRNA (PMID 34015484)
- [Benzo(a)pyrene co-treated with the compound] results in increased expression of ATOH8 mRNA (PMID 34015484)
- [Benzo(a)pyrene co-treated with the compound] results in decreased expression of ATP13A2 mRNA (PMID 34015484)
- [Benzo(a)pyrene co-treated with the compound] results in decreased expression of ATP13A3 mRNA (PMID 34015484)
- [Benzo(a)pyrene co-treated with the compound] results in increased expression of ATP1A3 mRNA (PMID 34015484)
- [Benzo(a)pyrene co-treated with the compound] results in increased expression of ATP1B2 mRNA (PMID 34015484)
- [Benzo(a)pyrene co-treated with the compound] results in decreased expression of ATP2B4 mRNA (PMID 34015484)
- [Benzo(a)pyrene co-treated with the compound] results in decreased expression of ATP5IF1 mRNA (PMID 34015484)
- [Benzo(a)pyrene co-treated with the compound] results in increased expression of ATP6V0A2 mRNA (PMID 34015484)
- [Benzo(a)pyrene co-treated with the compound] results in decreased expression of ATP7B mRNA (PMID 34015484)
- [Benzo(a)pyrene co-treated with the compound] results in decreased expression of ATP8B2 mRNA (PMID 34015484)
- [Benzo(a)pyrene co-treated with the compound] results in increased expression of ATRAID mRNA (PMID 34015484)
- [Benzo(a)pyrene co-treated with the compound] affects the expression of ATXN1 mRNA (PMID 34015484)
- [Benzo(a)pyrene co-treated with the compound] results in increased expression of ATXN7L2 mRNA (PMID 34015484)
- [Benzo(a)pyrene co-treated with the compound] results in increased expression of AVPR1A mRNA (PMID 34015484)
- [Benzo(a)pyrene co-treated with the compound] results in decreased expression of AXIN1 mRNA (PMID 34015484)
- [Benzo(a)pyrene co-treated with the compound] results in increased expression of B3GALT2 mRNA (PMID 34015484)
- [Benzo(a)pyrene co-treated with the compound] results in increased expression of BABAM1 mRNA (PMID 34015484)
- [Benzo(a)pyrene co-treated with the compound] results in increased expression of BAG1 mRNA (PMID 34015484)
- [Benzo(a)pyrene co-treated with the compound] results in decreased expression of BAIAP2 mRNA (PMID 34015484)
- [Benzo(a)pyrene co-treated with the compound] results in decreased expression of BAIAP2L1 mRNA (PMID 34015484)
- [Benzo(a)pyrene co-treated with the compound] results in increased expression of BAIAP2L2 mRNA (PMID 34015484)
- [Benzo(a)pyrene co-treated with the compound] results in increased expression of BAMBI mRNA (PMID 34015484)
- [Benzo(a)pyrene co-treated with the compound] results in decreased expression of BCAR3 mRNA (PMID 34015484)
- [Benzo(a)pyrene co-treated with the compound] results in decreased expression of BCAT2 mRNA (PMID 34015484)
- [Benzo(a)pyrene co-treated with the compound] results in decreased expression of BCL2L13 mRNA (PMID 34015484)
- [Benzo(a)pyrene co-treated with the compound] results in decreased expression of BCO2 mRNA (PMID 34015484)
- [Benzo(a)pyrene co-treated with the compound] results in increased expression of BCOR mRNA (PMID 34015484)
- [Benzo(a)pyrene co-treated with the compound] results in increased expression of BDKRB2 mRNA (PMID 34015484)
- [Benzo(a)pyrene co-treated with the compound] results in increased expression of BHMT mRNA (PMID 34015484)
- [Benzo(a)pyrene co-treated with the compound] results in decreased expression of BIN2 mRNA (PMID 34015484)
- [Benzo(a)pyrene co-treated with the compound] results in decreased expression of BMAL2 mRNA (PMID 34015484)
- [Benzo(a)pyrene co-treated with the compound] results in decreased expression of BMP7 mRNA (PMID 34015484)
- [Benzo(a)pyrene co-treated with the compound] results in decreased expression of BNIP3L mRNA (PMID 34015484)
- [Benzo(a)pyrene co-treated with the compound] results in decreased expression of BSPRY mRNA (PMID 34015484)
- [Benzo(a)pyrene co-treated with the compound] results in increased expression of BTBD6 mRNA (PMID 34015484)
- [Benzo(a)pyrene co-treated with the compound] results in decreased expression of C15ORF39 mRNA (PMID 34015484)
- [Benzo(a)pyrene co-treated with the compound] results in increased expression of C21ORF91 mRNA (PMID 34015484)
- [Benzo(a)pyrene co-treated with the compound] results in decreased expression of C22ORF39 mRNA (PMID 34015484)
- [Benzo(a)pyrene co-treated with the compound] results in increased expression of C2CD4B mRNA (PMID 34015484)
- [Benzo(a)pyrene co-treated with the compound] results in decreased expression of C3 mRNA (PMID 34015484)
- [Benzo(a)pyrene co-treated with the compound] results in decreased expression of C3ORF52 mRNA (PMID 34015484)
- [Benzo(a)pyrene co-treated with the compound] results in decreased expression of C5ORF22 mRNA (PMID 34015484)
- [Benzo(a)pyrene co-treated with the compound] results in increased expression of CAAP1 mRNA (PMID 34015484)
- [Benzo(a)pyrene co-treated with the compound] results in increased expression of CABLES2 mRNA (PMID 34015484)
- [Benzo(a)pyrene co-treated with the compound] results in increased expression of CABP1 mRNA (PMID 34015484)
- [Benzo(a)pyrene co-treated with the compound] results in increased expression of CACNA1G mRNA (PMID 34015484)
- [Benzo(a)pyrene co-treated with the compound] results in increased expression of CACNB4 mRNA (PMID 34015484)
- [Benzo(a)pyrene co-treated with the compound] results in increased expression of CAMK4 mRNA (PMID 34015484)
- [Benzo(a)pyrene co-treated with the compound] results in decreased expression of CAMKK2 mRNA (PMID 34015484)
- [Benzo(a)pyrene co-treated with the compound] results in decreased expression of CAMSAP1 mRNA (PMID 34015484)
- [Benzo(a)pyrene co-treated with the compound] results in decreased expression of CANT1 mRNA (PMID 34015484)
- [Benzo(a)pyrene co-treated with the compound] results in increased expression of CANX mRNA (PMID 34015484)
- [Benzo(a)pyrene co-treated with the compound] results in increased expression of CAPG mRNA (PMID 34015484)
- [Benzo(a)pyrene co-treated with the compound] results in decreased expression of CAPN1 mRNA (PMID 34015484)
- [Benzo(a)pyrene co-treated with the compound] results in decreased expression of CAPN3 mRNA (PMID 34015484)
- [Benzo(a)pyrene co-treated with the compound] results in decreased expression of CAPN6 mRNA (PMID 34015484)
- [Benzo(a)pyrene co-treated with the compound] results in decreased expression of CASP2 mRNA (PMID 34015484)
- [Benzo(a)pyrene co-treated with the compound] results in decreased expression of CASQ1 mRNA (PMID 34015484)
- [Benzo(a)pyrene co-treated with the compound] results in decreased expression of CBX1 mRNA (PMID 34015484)
- [Benzo(a)pyrene co-treated with the compound] results in decreased expression of CCDC102A mRNA (PMID 34015484)
- [Benzo(a)pyrene co-treated with the compound] results in decreased expression of CCDC120 mRNA (PMID 34015484)
- [Benzo(a)pyrene co-treated with the compound] results in increased expression of CCDC137 mRNA (PMID 34015484)
- [Benzo(a)pyrene co-treated with the compound] results in decreased expression of CCDC18 mRNA (PMID 34015484)
- [Benzo(a)pyrene co-treated with the compound] results in increased expression of CCDC3 mRNA (PMID 34015484)
- [Benzo(a)pyrene co-treated with the compound] results in decreased expression of CCDC39 mRNA (PMID 34015484)
- [Benzo(a)pyrene co-treated with the compound] results in increased expression of CCDC40 mRNA (PMID 34015484)
- [Benzo(a)pyrene co-treated with the compound] results in increased expression of CCNL1 mRNA (PMID 34015484)
- [Benzo(a)pyrene co-treated with the compound] results in increased expression of CCR9 mRNA (PMID 34015484)
- [Benzo(a)pyrene co-treated with the compound] results in decreased expression of CD81 mRNA (PMID 34015484)
- [Benzo(a)pyrene co-treated with the compound] results in increased expression of CDH3 mRNA (PMID 34015484)
- [Benzo(a)pyrene co-treated with the compound] results in decreased expression of CDK6 mRNA (PMID 34015484)
- [Benzo(a)pyrene co-treated with the compound] results in increased expression of CDON mRNA (PMID 34015484)
- [Benzo(a)pyrene co-treated with the compound] results in increased expression of CEBPB mRNA (PMID 34015484)
- [Benzo(a)pyrene co-treated with the compound] results in increased expression of CELSR3 mRNA (PMID 34015484)
- [Benzo(a)pyrene co-treated with the compound] results in decreased expression of CENATAC mRNA (PMID 34015484)
- [Benzo(a)pyrene co-treated with the compound] results in decreased expression of CEP104 mRNA (PMID 34015484)
- [Benzo(a)pyrene co-treated with the compound] results in increased expression of CEP57 mRNA (PMID 34015484)
- [Benzo(a)pyrene co-treated with the compound] results in decreased expression of CEP68 mRNA (PMID 34015484)
- [Benzo(a)pyrene co-treated with the compound] results in decreased expression of CERS2 mRNA (PMID 34015484)
- [Benzo(a)pyrene co-treated with the compound] results in decreased expression of CERT1 mRNA (PMID 34015484)
- [Benzo(a)pyrene co-treated with the compound] results in decreased expression of CFAP410 mRNA (PMID 34015484)
- [Benzo(a)pyrene co-treated with the compound] results in increased expression of CFAP97D1 mRNA (PMID 34015484)
- [Benzo(a)pyrene co-treated with the compound] results in decreased expression of CHKA mRNA (PMID 34015484)
- [Benzo(a)pyrene co-treated with the compound] results in increased expression of CHRM3 mRNA (PMID 34015484)
- [Benzo(a)pyrene co-treated with the compound] results in increased expression of CHRNA6 mRNA (PMID 34015484)
- [Benzo(a)pyrene co-treated with the compound] results in increased expression of CHST1 mRNA (PMID 34015484)
- [Benzo(a)pyrene co-treated with the compound] results in increased expression of CHTF18 mRNA (PMID 34015484)
- [Benzo(a)pyrene co-treated with the compound] results in increased expression of CIART mRNA (PMID 34015484)
- [Benzo(a)pyrene co-treated with the compound] results in increased expression of CIITA mRNA (PMID 34015484)
- [Benzo(a)pyrene co-treated with the compound] results in increased expression of CLDN11 mRNA (PMID 34015484)
- [Benzo(a)pyrene co-treated with the compound] results in decreased expression of CLDN3 mRNA (PMID 34015484)
- [Benzo(a)pyrene co-treated with the compound] results in increased expression of CLEC11A mRNA (PMID 34015484)
- [Benzo(a)pyrene co-treated with the compound] results in increased expression of CLIC4 mRNA (PMID 34015484)
- [Benzo(a)pyrene co-treated with the compound] results in decreased expression of CLIC5 mRNA (PMID 34015484)
- [Benzo(a)pyrene co-treated with the compound] results in decreased expression of CLIP1 mRNA (PMID 34015484)
- [Benzo(a)pyrene co-treated with the compound] results in increased expression of CLSTN2 mRNA (PMID 34015484)
- [Benzo(a)pyrene co-treated with the compound] results in decreased expression of CLUH mRNA (PMID 34015484)
- [Benzo(a)pyrene co-treated with the compound] results in increased expression of CMKLR1 mRNA (PMID 34015484)
- [Benzo(a)pyrene co-treated with the compound] results in increased expression of CMPK2 mRNA (PMID 34015484)
- [Benzo(a)pyrene co-treated with the compound] results in decreased expression of CNKSR3 mRNA (PMID 34015484)
- [Benzo(a)pyrene co-treated with the compound] results in decreased expression of CNPY4 mRNA (PMID 34015484)
- [Benzo(a)pyrene co-treated with the compound] results in increased expression of CNR1 mRNA (PMID 34015484)
- [Benzo(a)pyrene co-treated with the compound] results in increased expression of CNTN5 mRNA (PMID 34015484)
- [Benzo(a)pyrene co-treated with the compound] results in increased expression of COL11A1 mRNA (PMID 34015484)
- [Benzo(a)pyrene co-treated with the compound] results in increased expression of COL11A2 mRNA (PMID 34015484)
- [Benzo(a)pyrene co-treated with the compound] results in increased expression of COL12A1 mRNA (PMID 34015484)
- [Benzo(a)pyrene co-treated with the compound] results in increased expression of COL21A1 mRNA (PMID 34015484)
- [Benzo(a)pyrene co-treated with the compound] results in decreased expression of COL5A1 mRNA (PMID 34015484)
- [Benzo(a)pyrene co-treated with the compound] results in increased expression of COLEC12 mRNA (PMID 34015484)
- [Benzo(a)pyrene co-treated with the compound] results in decreased expression of COLGALT1 mRNA (PMID 34015484)

Compound: Ethinyl Estradiol (MeSH D004997)
